Organism: Drosophila melanogaster
Source: FlyPhoneDB2

Ligand -> receptor pairs (+ joins subunits):
kirre -> sns (high rank; annotation)

Ligand-side genes: kirre
Receptor genes: sns

Signalling family: Nephrin signaling pathway